two-component alkanesulfonate monooxygenase

Organism: Escherichia coli K-12 MG1655
Source: EcoCyc 27.1

Identifier: ALKANEMONOX-PWY
Synonyms: alkanesulfonate monooxygenase two-component system; alkanesulfonate monooxygenase
Pathway class: Sulfur Compound Metabolism
Evidence: experimental

Summary:
E. coli can utilize alkanesulfonates as a sulfur source for growth. Utilization of alkanesulfonate as well as methanesulfonate and L-cysteate requires the two-component alkanesulfonate monooxygenase system consisting of an NAD(P)H-dependent FMN reductase and an FMN-dependent alkanesulfonate monooxygenase [PMID 10480865, 11750815].

Flavin cofactors are usually bound to proteins through strong covalent or non-covalent interactions; in this system, however, the flavin serves as a substrate for both enzymes and is not bound as a prosthetic group. Thus, the transfer of the reduced flavin between the FMN reductase and the monooxygenase must be tightly controlled to prevent generation of H2O2, superoxide, or hydroxyl radicals. Recent studies showed kinetic interactions between the FMN reductase and the monooxygenase [PMID 15882995] and the formation of a stable complex between the two enzymes [PMID 16997955]. These results support a model for direct transfer of the reduced flavin.

Review: [PMID 11479697]

Steps:
1. FMN + NADPH + 2 H+ => FMNH2 + NADP+ (EC 1.5.1.38; RXN-12444)
   enzyme: FMN reductase, encoded by ssuE (b0937); Km FMN 0.054 µM, NADPH 46 µM, FAD 2.7 µM, FMN 0.016 µM, NADPH 5.4 µM; evidence: experimental, PMID 15882995, 10480865. Note: In the presence of SsuD and its substrate octanesulfonate, the Km of SsuE for FMN increases 10-fold to 0.13 µM [PMID 15882995].  The enzyme can utilize NADH, but the catalytic efficiency is approximately two orders of magnitude lower [PMID 10480865].
   follows step 2
2. an alkanesulfonate + oxygen + FMNH2 => an aldehyde + sulfite + H2O + FMN + 2 H+ (EC 1.14.14.5; RXN0-280)
   enzyme: alkanesulfonate monooxygenase, encoded by ssuD (b0935); Km 1-butanesulfonate 363 µM, hexanesulfonate 123 µM, octanesulfonate 62 µM, decanesulfonate 30 µM, hexanesulfonate 95 µM, octanesulfonate 44 µM, 3-(N-morpholino)propanesulfonate 617 µM, 4-phenyl-1-butanesulfonate 110 µM, 1,3-dioxo-2-isoindolineethanesulfonate 114 µM, 2-(4-pyridyl)ethanesulfonate 139 µM, n-phenyltaurine 237 µM, decanesulfonate 35 µM; kcat 1-butanesulfonate 0.56 /s, decanesulfonate 1.01 /s, hexanesulfonate 1.2 /s, octanesulfonate 1.06 /s, octanesulfonate 0.861667 /s; evidence: experimental, PMID 10480865, 18198899, 22564769, 22775358. Note: Kinetic parameters have been measured for various substrates and range from a Km of 35 µM for decanesulfonic acid to a Km of 1110 µM for PIPES [PMID 10480865]. The dissociation constants for FMNH2 and FMN are 0.32 and 10.2 µM, respectively [PMID 18198899].

Genes (2): ssuE, ssuD
